Pathway figure: Autophagy influence on tumor-associated antigen presentation 1
Paper: The Role of Autophagy in Tumor Immunology—Complex Mechanisms That May Be Explored Therapeutically. Alana Serrano Campelo de Souza, et al. Front Oncol. 2020;10:603661. PMC7736605, Figure 1
Automatic matches of the figure's words to Homo sapiens gene names (unchecked): CD80, CD86, CD28, CD4, TH

Caption: Autophagy influence on tumor-associated antigen presentation 1. Genetic alterations that cause cell transformation can also generate tumor-associated antigens (TAA) for immune recognition. Tumor cell death is an antigen source for antigen-presenting cells, such as dendritic cells (DC) and macrophages. DC activation by DAMPs and antigen processing leads to an upregulation of costimulatory molecules and MHC on DC surface, the cardinal signals for T lymphocyte activation, and migration to adjacent lymphoid tissue. 2. Mature DCs present TAA through MHC-I and MHC-II to naïve CD8+ T cells and CD4+ T cells, respectively. Antigen recognition results in T lymphocyte differentiation in effector cells (CTL e Th) and migration to the tumor site. 3. In the tumor microenvironment, upon TAA recognition through TCR interaction with MHC-I and MHC II, CTL and Th lymphocytes, respectively, trigger cytotoxic mechanisms, as interferon-gamma (IFN-γ) mediated ones. Despite that, inhibitory molecules, such as PD-1 and CTLA-4 in T cells, and PD-L1 in TME can interfere in T cell activation and function. IFN-γ stimulation can result in PD-L1 expression in both APCs and tumor cells, inhibiting T cell function. CTLA-4 expressed by regulatory T lymphocytes (Treg), through binding to co-stimulatory molecules, CD80/86, induces tolerogenic phenotype on DCs, amplifying the regulatory mechanisms in the TME. Autophagy (A) can either help or disturb the antigen presentation and T cell activation pathway. Autophagic activity on DCs seems to increase MHC-I expression, thus enhancing antigen presentation. On the other hand, autophagy activation on tumor cells may promote a reduction in MHC-I and an increase in PD-1 and CTLA-4 expression, leading to tumor progression. Sources (, , , , , –).
